MNXR117547: RXN-12427.c

Reaction: agarotriose (MNXM10609) + 3,6-anhydro-alpha-L-galactopyranose (MNXM738786) = neoagarotetraose (MNXM739039) + H2O (WATER)
Mass and charge balanced.
Compounds:
- agarotriose (MNXM10609; metacycM:CPD-13432), C18H30O15, charge 0, SMILES OC[C@H]1O[C@@H](O[C@H]2[C@H]3OC[C@@H]2O[C@@H](O[C@@H]2[C@@H](O)[C@H](O)O[C@H](CO)[C@@H]2O)[C@H]3O)[C@H](O)[C@@H](O)[C@H]1O
- 3,6-anhydro-alpha-L-galactopyranose (MNXM738786; chebi:83433), C6H10O5, charge 0, SMILES O[C@H]1[C@@H]2OC[C@H](O[C@H]1O)[C@H]2O
- neoagarotetraose (MNXM739039; metacycM:CPD-13434), C24H38O19, charge 0, SMILES OC[C@H]1O[C@@H](O)[C@H](O)[C@@H](O[C@@H]2O[C@H]3CO[C@@H]([C@@H]2O)[C@@H]3O[C@@H]2O[C@H](CO)[C@H](O)[C@H](O[C@@H]3O[C@H]4CO[C@@H]([C@@H]3O)[C@@H]4O)[C@H]2O)[C@H]1O
- H2O (WATER; mnx:WATER), H2O, charge 0, SMILES [H]O[H]
EC numbers: 3.2.1.159 (alpha-neoagaro-oligosaccharide hydrolase)

The same reaction in each source database:
- MetaCyc RXN-12427: neoagarotetraose + H2O => 3,6-anhydro-alpha-L-galactopyranose + agarotriose
- ModelSEED rxn22895 (RXN-12427.c): H2O + neoagarotetraose = 3,6-anhydro-alpha-L-galactopyranose + agarotriose
